Pathway: polypeptide chain elongation
Organism: Afipia carboxidovorans (strain ATCC 49405 / DSM 1227 / KCTC 32145 / OM5) (Oligotropha carboxidovorans)

Class: Protein biosynthesis

Member: Elongation factor P, gene efp (OCAR_6024), UniProt B6JHH8
  Location: Cytoplasm
  Function: Involved in peptide bond synthesis. Stimulates efficient translation and peptide-bond synthesis on native or reconstituted 70S ribosomes in vitro. Probably functions indirectly by altering the affinity of the ribosome for aminoacyl-tRNA, thus increasing their reactivity as acceptors for peptidyl transferase.
  Evidence for the pathway: by sequence model
